Air Pollutants (part 31 of 49)
Mus musculus, Comparative Toxicogenomics Database, MeSH D000393

- [Air Pollutants results in increased abundance of Ozone] which results in decreased expression of PAMR1 mRNA (PMID 34911549)
- [Air Pollutants results in increased abundance of Particulate Matter] which results in increased expression of PAMR1 mRNA (PMID 39002939)
- [Air Pollutants results in increased abundance of Ozone] which results in decreased expression of PAN3 mRNA (PMID 34911549)
- [Air Pollutants results in increased abundance of Ozone] which results in increased expression of PAPPA mRNA (PMID 27106289)
- [Air Pollutants results in increased abundance of [Ozone co-treated with Soot]] which results in increased expression of PAQR5 mRNA (PMID 34911549)
- [Air Pollutants results in increased abundance of Ozone] which results in increased expression of PAQR5 mRNA (PMID 34911549)
- [Air Pollutants results in increased abundance of [Ozone co-treated with Soot]] which results in decreased expression of PARD6A mRNA (PMID 34911549)
- [Air Pollutants results in increased abundance of [Ozone co-treated with Soot]] which results in decreased expression of PARD6G mRNA (PMID 34911549)
- [Air Pollutants results in increased abundance of Ozone] which results in decreased expression of PARD6G mRNA (PMID 34911549)
- [Air Pollutants results in increased abundance of Particulate Matter] which results in increased expression of PARL mRNA (PMID 29883952)
- [Air Pollutants results in increased abundance of Ozone] which results in decreased expression of PARP10 mRNA (PMID 34911549)
- [Air Pollutants results in increased abundance of [Ozone co-treated with Soot]] which results in decreased expression of PARP14 mRNA (PMID 34911549)
- [Air Pollutants results in increased abundance of Particulate Matter] which results in increased expression of PARP14 mRNA (PMID 36008994)
- [Air Pollutants results in increased abundance of Ozone] which results in increased expression of PARP3 mRNA (PMID 34911549)
- [Air Pollutants results in increased abundance of [Ozone co-treated with Soot]] which results in decreased expression of PARP6 mRNA (PMID 34911549)
- [Air Pollutants results in increased abundance of Particulate Matter] which results in decreased expression of PARP8 mRNA (PMID 29883952)
- [Air Pollutants results in increased abundance of [Ozone co-treated with Soot]] which results in increased expression of PARPBP mRNA (PMID 34911549)
- [Air Pollutants results in increased abundance of Ozone] which results in increased expression of PARPBP mRNA (PMID 34911549)
- [Air Pollutants results in increased abundance of Particulate Matter] which results in decreased expression of PARPBP mRNA (PMID 36008994)
- [Air Pollutants results in increased abundance of [Ozone co-treated with Soot]] which results in decreased expression of PARVB mRNA (PMID 34911549)
- [Air Pollutants results in increased abundance of Ozone] which results in decreased expression of PARVB mRNA (PMID 34911549)
- [Air Pollutants results in increased abundance of Soot] which results in increased expression of PARVG mRNA (PMID 34911549)
- [Air Pollutants results in increased abundance of [Ozone co-treated with Soot]] which results in increased expression of PASK mRNA (PMID 34911549)
- [Air Pollutants results in increased abundance of Ozone] which results in increased expression of PASK mRNA (PMID 34911549)
- [Air Pollutants results in increased abundance of Particulate Matter] which results in increased expression of PATE2 mRNA (PMID 29883952)
- [Air Pollutants results in increased abundance of [Ozone co-treated with Soot]] which results in decreased expression of PAX5 mRNA (PMID 34911549)
- [Air Pollutants results in increased abundance of Particulate Matter] which results in increased expression of PAXIP1 mRNA (PMID 32579111)
- [Air Pollutants results in increased abundance of Ozone] which results in decreased expression of PAXX mRNA (PMID 34911549)
- [Air Pollutants results in increased abundance of [Ozone co-treated with Soot]] which results in increased expression of PBDC1 mRNA (PMID 34911549)
- [Air Pollutants results in increased abundance of [Ozone co-treated with Soot]] which results in increased expression of PBK mRNA (PMID 34911549)
- [Air Pollutants results in increased abundance of Ozone] which results in increased expression of PBK mRNA (PMID 27106289, 34911549)
- [Air Pollutants results in increased abundance of Particulate Matter] which results in decreased expression of PBK mRNA (PMID 36008994)
- [Air Pollutants results in increased abundance of Particulate Matter] which results in increased expression of PBK mRNA (PMID 29883952)
- [Air Pollutants results in increased abundance of [Ozone co-treated with Soot]] which results in increased expression of PBP2 mRNA (PMID 34911549)
- [Air Pollutants results in increased abundance of Ozone] which results in increased expression of PBP2 mRNA (PMID 27106289, 34911549)
- [Air Pollutants results in increased abundance of [Ozone co-treated with Soot]] which results in increased expression of PBX4 mRNA (PMID 34911549)
- [Air Pollutants results in increased abundance of Ozone] which results in increased expression of PBX4 mRNA (PMID 34911549)
- [Air Pollutants results in increased abundance of [Ozone co-treated with Soot]] which results in decreased expression of PCBP3 mRNA (PMID 34911549)
- [Air Pollutants results in increased abundance of [Ozone co-treated with Soot]] which results in decreased expression of PCDH1 mRNA (PMID 34911549)
- [Air Pollutants results in increased abundance of Particulate Matter] which results in decreased expression of PCDH1 mRNA (PMID 29883952)
- [Air Pollutants results in increased abundance of Particulate Matter] which results in increased expression of PCDH1 mRNA (PMID 32579111)
- [Air Pollutants results in increased abundance of [Ozone co-treated with Soot]] which results in decreased expression of PCDH12 mRNA (PMID 34911549)
- [Air Pollutants results in increased abundance of Ozone] which results in decreased expression of PCDH12 mRNA (PMID 34911549)
- [Air Pollutants results in increased abundance of Particulate Matter] which results in increased expression of PCDH12 mRNA (PMID 29883952)
- [Air Pollutants results in increased abundance of [Ozone co-treated with Soot]] which results in decreased expression of PCDH17 mRNA (PMID 34911549)
- [Air Pollutants results in increased abundance of Ozone] which results in decreased expression of PCDH17 mRNA (PMID 34911549)
- [Air Pollutants results in increased abundance of Particulate Matter] which results in increased expression of PCDH17 mRNA (PMID 29883952)
- [Air Pollutants results in increased abundance of [Ozone co-treated with Soot]] which results in decreased expression of PCDH18 mRNA (PMID 34911549)
- [Air Pollutants results in increased abundance of Ozone] which results in decreased expression of PCDH20 mRNA (PMID 27106289)
- [Air Pollutants results in increased abundance of Ozone] which results in increased expression of PCDH9 mRNA (PMID 27106289)
- [Air Pollutants results in increased abundance of [Ozone co-treated with Soot]] which results in decreased expression of PCDHAC2 mRNA (PMID 34911549)
- [Air Pollutants results in increased abundance of Ozone] which results in decreased expression of PCDHAC2 mRNA (PMID 27106289, 34911549)
- [Air Pollutants results in increased abundance of Ozone] which results in increased expression of PCDHB11 mRNA (PMID 27106289)
- [Air Pollutants results in increased abundance of Particulate Matter] which results in increased expression of PCDHB13 mRNA (PMID 29883952)
- [Air Pollutants results in increased abundance of [Ozone co-treated with Soot]] which results in decreased expression of PCDHB22 mRNA (PMID 34911549)
- [Air Pollutants results in increased abundance of Ozone] which results in decreased expression of PCDHB22 mRNA (PMID 34911549)
- [Air Pollutants results in increased abundance of Soot] which results in decreased expression of PCDHB22 mRNA (PMID 34911549)
- [Air Pollutants results in increased abundance of Ozone] which results in increased expression of PCDHB9 mRNA (PMID 27106289)
- [Air Pollutants results in increased abundance of Particulate Matter] which results in decreased expression of PCDHB9 mRNA (PMID 34356074)
- [Air Pollutants results in increased abundance of Particulate Matter] which results in increased expression of PCDHGA12 mRNA (PMID 32579111)
- [Air Pollutants results in increased abundance of Particulate Matter] which results in increased expression of PCDHGA3 mRNA (PMID 32579111)
- [Air Pollutants results in increased abundance of [Ozone co-treated with Soot]] which results in decreased expression of PCDHGA4 mRNA (PMID 34911549)
- [Air Pollutants results in increased abundance of Ozone] which results in decreased expression of PCDHGA4 mRNA (PMID 34911549)
- [Air Pollutants results in increased abundance of [Ozone co-treated with Soot]] which results in decreased expression of PCDHGA5 mRNA (PMID 34911549)
- [Air Pollutants results in increased abundance of Soot] which results in increased expression of PCDHGA5 mRNA (PMID 34911549)
- [Air Pollutants results in increased abundance of [Ozone co-treated with Soot]] which results in decreased expression of PCDHGA6 mRNA (PMID 34911549)
- [Air Pollutants results in increased abundance of Particulate Matter] which results in increased expression of PCDHGB1 mRNA (PMID 32579111)
- [Air Pollutants results in increased abundance of [Ozone co-treated with Soot]] which results in decreased expression of PCDHGB2 mRNA (PMID 34911549)
- [Air Pollutants results in increased abundance of Soot] which results in decreased expression of PCDHGC4 mRNA (PMID 34911549)
- [Air Pollutants results in increased abundance of Particulate Matter] which results in increased expression of PCDHGC5 mRNA (PMID 32579111)
- [Air Pollutants results in increased abundance of Particulate Matter] which results in increased expression of PCGF2 mRNA (PMID 32579111)
- [Air Pollutants results in increased abundance of [Ozone co-treated with Soot]] which results in decreased expression of PCK1 mRNA (PMID 34911549)
- [Air Pollutants results in increased abundance of Particulate Matter] which results in decreased expression of PCK1 mRNA (PMID 32780721)
- [Air Pollutants results in increased abundance of [Ozone co-treated with Soot]] which results in increased expression of PCK2 mRNA (PMID 34911549)
- [Air Pollutants results in increased abundance of [Ozone co-treated with Soot]] which results in increased expression of PCLAF mRNA (PMID 34911549)
- [Air Pollutants results in increased abundance of Ozone] which results in increased expression of PCLAF mRNA (PMID 34911549)
- [Air Pollutants results in increased abundance of Particulate Matter] which results in decreased expression of PCLAF mRNA (PMID 36008994)
- [Air Pollutants results in increased abundance of Ozone] which results in decreased expression of PCLO mRNA (PMID 27106289)
- [Air Pollutants results in increased abundance of [Ozone co-treated with Soot]] which results in increased expression of PCNA mRNA (PMID 34911549)
- [Air Pollutants results in increased abundance of Ozone] which results in increased expression of PCNA mRNA (PMID 34911549)
- [Air Pollutants results in increased abundance of Particulate Matter] which results in increased expression of PCNT mRNA (PMID 32579111)
- [Air Pollutants results in increased abundance of [Ozone co-treated with Soot]] which results in decreased expression of PCNX1 mRNA (PMID 34911549)
- [Air Pollutants results in increased abundance of Ozone] which results in decreased expression of PCNX1 mRNA (PMID 34911549)
- [Air Pollutants results in increased abundance of Particulate Matter] which results in increased expression of PCNX2 mRNA (PMID 32579111)
- [Air Pollutants results in increased abundance of [Ozone co-treated with Soot]] which results in decreased expression of PCNX3 mRNA (PMID 34911549)
- [Air Pollutants results in increased abundance of Particulate Matter] which results in increased expression of PCNX3 mRNA (PMID 32579111)
- [Air Pollutants results in increased abundance of [Ozone co-treated with Soot]] which results in decreased expression of PCOLCE2 mRNA (PMID 34911549)
- [Air Pollutants results in increased abundance of Ozone] which results in decreased expression of PCOLCE2 mRNA (PMID 34911549)
- [Air Pollutants results in increased abundance of [Ozone co-treated with Soot]] which results in decreased expression of PCP4L1 mRNA (PMID 34911549)
- [Air Pollutants results in increased abundance of Ozone] which results in decreased expression of PCP4L1 mRNA (PMID 34911549)
- [Air Pollutants results in increased abundance of Particulate Matter] which results in increased expression of PCSK2OS2 mRNA (PMID 32579111)
- [Air Pollutants results in increased abundance of Ozone] which results in increased expression of PCSK5 mRNA (PMID 27106289)
- [Air Pollutants results in increased abundance of Particulate Matter] which results in decreased expression of PCYOX1 mRNA (PMID 36008994)
- [Air Pollutants results in increased abundance of Particulate Matter] which results in increased expression of PDCD1 mRNA (PMID 36008994)
- [Air Pollutants results in increased abundance of Ozone] which results in increased expression of PDCD11 mRNA (PMID 27106289)
- [Air Pollutants results in increased abundance of Particulate Matter] which results in increased expression of PDCD11 mRNA (PMID 32579111)
- [Air Pollutants results in increased abundance of [Ozone co-treated with Soot]] which results in decreased expression of PDCD4 mRNA (PMID 34911549)
- [Air Pollutants results in increased abundance of Ozone] which results in decreased expression of PDCD4 mRNA (PMID 34911549)
- [Air Pollutants results in increased abundance of Particulate Matter] which results in decreased expression of PDCD4 mRNA (PMID 36008994)
- [Air Pollutants results in increased abundance of Ozone] which results in increased expression of PDCD6IP mRNA (PMID 34911549)
- [Air Pollutants results in increased abundance of Ozone] which results in increased expression of PDE1A mRNA (PMID 34911549)
- [Air Pollutants results in increased abundance of Particulate Matter] which results in decreased expression of PDE1B mRNA (PMID 29883952)
- [Air Pollutants results in increased abundance of [Ozone co-treated with Soot]] which results in decreased expression of PDE3A mRNA (PMID 34911549)
- [Air Pollutants results in increased abundance of Ozone] which results in decreased expression of PDE3A mRNA (PMID 34911549)
- [Air Pollutants results in increased abundance of Particulate Matter] which results in increased expression of PDE4A mRNA (PMID 32579111)
- [Air Pollutants results in increased abundance of Particulate Matter] which affects the expression of PDE4B mRNA (PMID 32780721)
- [Air Pollutants results in increased abundance of [Ozone co-treated with Soot]] which results in decreased expression of PDE4C mRNA (PMID 34911549)
- [Air Pollutants results in increased abundance of Particulate Matter] which results in increased expression of PDE4DIP mRNA (PMID 32579111, 32780721)
- [Air Pollutants results in increased abundance of [Ozone co-treated with Soot]] which results in decreased expression of PDE5A mRNA (PMID 34911549)
- [Air Pollutants results in increased abundance of Ozone] which results in decreased expression of PDE5A mRNA (PMID 34911549)
- [Air Pollutants results in increased abundance of Particulate Matter] which results in increased expression of PDE6D mRNA (PMID 32579111)
- [Air Pollutants results in increased abundance of Particulate Matter] which results in decreased expression of PDE6H mRNA (PMID 29883952)
- [Air Pollutants results in increased abundance of [Ozone co-treated with Soot]] which results in decreased expression of PDE7B mRNA (PMID 34911549)
- [Air Pollutants results in increased abundance of [Ozone co-treated with Soot]] which results in decreased expression of PDE8B mRNA (PMID 34911549)
- [Air Pollutants results in increased abundance of Ozone] which results in decreased expression of PDE8B mRNA (PMID 27106289, 34911549)
- [Air Pollutants results in increased abundance of [Ozone co-treated with Soot]] which results in decreased expression of PDE9A mRNA (PMID 34911549)
- [Air Pollutants results in increased abundance of Particulate Matter] which results in decreased expression of PDGFB mRNA (PMID 29883952)
- [Air Pollutants results in increased abundance of Particulate Matter] which results in increased expression of PDGFB mRNA (PMID 32579111, 36008994)
- [Air Pollutants results in increased abundance of [Ozone co-treated with Soot]] which results in decreased expression of PDGFD mRNA (PMID 34911549)
- [Air Pollutants results in increased abundance of Ozone] which results in decreased expression of PDGFD mRNA (PMID 27106289)
- [Air Pollutants results in increased abundance of [Ozone co-treated with Soot]] which results in decreased expression of PDGFRA mRNA (PMID 34911549)
- [Air Pollutants results in increased abundance of Particulate Matter] which results in decreased expression of PDGFRA mRNA (PMID 34416640)
- [Air Pollutants results in increased abundance of [Ozone co-treated with Soot]] which results in decreased expression of PDGFRB mRNA (PMID 34911549)
- [Air Pollutants results in increased abundance of Ozone] which results in decreased expression of PDGFRB mRNA (PMID 34911549)
- [Air Pollutants results in increased abundance of Particulate Matter] which results in increased expression of PDHB mRNA (PMID 32579111)
- [Air Pollutants results in increased abundance of [Ozone co-treated with Soot]] which results in decreased expression of PDK2 mRNA (PMID 34911549)
- [Air Pollutants results in increased abundance of Ozone] which results in decreased expression of PDK2 mRNA (PMID 34911549)
- [Air Pollutants results in increased abundance of Particulate Matter] which results in increased expression of PDK2 mRNA (PMID 32579111)
- [Air Pollutants results in increased abundance of [Ozone co-treated with Soot]] which results in increased expression of PDK3 mRNA (PMID 34911549)
- [Air Pollutants results in increased abundance of Ozone] which results in increased expression of PDK3 mRNA (PMID 34911549)
- [Air Pollutants results in increased abundance of [Ozone co-treated with Soot]] which results in decreased expression of PDK4 mRNA (PMID 34911549)
- [Air Pollutants results in increased abundance of Particulate Matter] which results in increased expression of PDLIM1 mRNA (PMID 34356074)
- [Air Pollutants results in increased abundance of Particulate Matter] which results in decreased expression of PDLIM3 mRNA (PMID 34356074)
- [Air Pollutants results in increased abundance of Ozone] which results in decreased expression of PDPK1 mRNA (PMID 27106289)
- [Air Pollutants results in increased abundance of Ozone] which results in increased expression of PDPN mRNA (PMID 34911549)
- [Air Pollutants results in increased abundance of [Ozone co-treated with Soot]] which results in increased expression of PDSS1 mRNA (PMID 34911549)
- [Air Pollutants results in increased abundance of [Ozone co-treated with Soot]] which results in decreased expression of PDZD2 mRNA (PMID 34911549)
- [Air Pollutants results in increased abundance of Ozone] which results in decreased expression of PDZD2 mRNA (PMID 34911549)
- [Air Pollutants results in increased abundance of Ozone] which results in decreased expression of PDZK1IP1 mRNA (PMID 34911549)
- [Air Pollutants results in increased abundance of Particulate Matter] which results in decreased expression of PEAK1OS mRNA (PMID 29883952)
- [Air Pollutants results in increased abundance of [Ozone co-treated with Soot]] which results in decreased expression of PEAR1 mRNA (PMID 34911549)
- [Air Pollutants results in increased abundance of Ozone] which results in decreased expression of PEAR1 mRNA (PMID 34911549)
- [Air Pollutants results in increased abundance of Particulate Matter] which results in decreased expression of PEAR1 mRNA (PMID 29883952)
- [Air Pollutants results in increased abundance of [Ozone co-treated with Soot]] which results in increased expression of PEBP1 mRNA (PMID 34911549)
- [Air Pollutants results in increased abundance of [Ozone co-treated with Soot]] which results in decreased expression of PECAM1 mRNA (PMID 34911549)
- [Air Pollutants results in increased abundance of Ozone] which results in decreased expression of PECAM1 mRNA (PMID 34911549)
- [Air Pollutants results in increased abundance of [Ozone co-treated with Soot]] which results in decreased expression of PEG3 mRNA (PMID 34911549)
- [Air Pollutants results in increased abundance of Ozone] which results in decreased expression of PEG3 mRNA (PMID 34911549)
- [Air Pollutants results in increased abundance of Particulate Matter] which results in increased expression of PELI1 mRNA (PMID 36008994)
- [Air Pollutants results in increased abundance of Particulate Matter] which results in increased expression of PELI2 mRNA (PMID 29883952)
- [Air Pollutants results in increased abundance of Particulate Matter] which results in increased expression of PELP1 mRNA (PMID 32579111)
- [Air Pollutants results in increased abundance of Particulate Matter] which results in increased expression of PEPCK mRNA (PMID 33241196)
- [Air Pollutants results in increased abundance of [Ozone co-treated with Soot]] which results in increased expression of PEPD mRNA (PMID 34911549)
- [Air Pollutants results in increased abundance of [Ozone co-treated with Soot]] which results in decreased expression of PER1 mRNA (PMID 34911549)
- [Air Pollutants results in increased abundance of Ozone] which results in decreased expression of PER1 mRNA (PMID 34911549)
- [Air Pollutants results in increased abundance of Particulate Matter] which affects the expression of PER1 mRNA (PMID 33241196)
- [Air Pollutants results in increased abundance of Particulate Matter] which results in increased expression of PER1 mRNA (PMID 33241196)
- [Air Pollutants results in increased abundance of [Ozone co-treated with Soot]] which results in increased expression of PER2 mRNA (PMID 34911549)
- [Air Pollutants results in increased abundance of Ozone] which results in increased expression of PER2 mRNA (PMID 34911549)
- [Air Pollutants results in increased abundance of Particulate Matter] promotes the reaction [POLR2A protein binds to PER2 gene] (PMID 33241196)
- [Air Pollutants results in increased abundance of Particulate Matter] which affects the expression of PER2 mRNA (PMID 33241196)
- [Air Pollutants results in increased abundance of Particulate Matter] which results in increased expression of PER2 mRNA (PMID 32579111, 33241196)
- [Air Pollutants results in increased abundance of Particulate Matter] which results in increased expression of PER3 mRNA (PMID 32579111, 33241196)
- [Air Pollutants results in increased abundance of [Ozone co-treated with Soot]] which results in decreased expression of PERM1 mRNA (PMID 34911549)
- [Air Pollutants results in increased abundance of Particulate Matter] which results in increased expression of PERM1 mRNA (PMID 32579111)
- [Air Pollutants results in increased abundance of [Ozone co-treated with Soot]] which results in increased expression of PERP mRNA (PMID 34911549)
- [Air Pollutants results in increased abundance of Particulate Matter] which results in decreased expression of PEX11A mRNA (PMID 36858098)
- [Air Pollutants results in increased abundance of Particulate Matter] which results in increased expression of PEX6 mRNA (PMID 32579111)
- [Air Pollutants results in increased abundance of Particulate Matter] which results in increased expression of PEX7 mRNA (PMID 32579111)
- [Air Pollutants results in increased abundance of Ozone] which results in decreased expression of PF4 mRNA (PMID 34911549)
- [Air Pollutants results in increased abundance of Particulate Matter] which results in decreased expression of PF4 mRNA (PMID 32579111, 34356074)
- [Air Pollutants results in increased abundance of [Ozone co-treated with Soot]] which results in increased expression of PFDN1 mRNA (PMID 34911549)
- [Air Pollutants results in increased abundance of Ozone] which results in increased expression of PFDN1 mRNA (PMID 34911549)
- [Air Pollutants results in increased abundance of [Ozone co-treated with Soot]] which results in increased expression of PFDN4 mRNA (PMID 34911549)
- [Air Pollutants results in increased abundance of [Ozone co-treated with Soot]] which results in decreased expression of PFKFB3 mRNA (PMID 34911549)
- [Air Pollutants results in increased abundance of Ozone] which results in decreased expression of PFKFB3 mRNA (PMID 34911549)
- [Air Pollutants results in increased abundance of Ozone] which results in increased expression of PFKFB3 mRNA (PMID 27106289)
- [Air Pollutants results in increased abundance of Ozone] which results in decreased expression of PFKFB4 mRNA (PMID 34911549)
- [Air Pollutants results in increased abundance of Particulate Matter] which results in decreased expression of PFKL mRNA (PMID 32780721)
- [Air Pollutants results in increased abundance of Particulate Matter] which results in increased expression of PFKL mRNA (PMID 32579111)
- [Air Pollutants results in increased abundance of Particulate Matter] which results in increased expression of PFKM mRNA (PMID 32780721)
- [Air Pollutants results in increased abundance of [Ozone co-treated with Soot]] which results in increased expression of PFN1 mRNA (PMID 34911549)
- [Air Pollutants results in increased abundance of [Ozone co-treated with Soot]] which results in increased expression of PFN4 mRNA (PMID 34911549)
- [Air Pollutants results in increased abundance of Ozone] which results in increased expression of PFN4 mRNA (PMID 34911549)
- [Air Pollutants results in increased abundance of [Ozone co-treated with Soot]] which results in increased expression of PGAM1 mRNA (PMID 34911549)
- [Air Pollutants results in increased abundance of Particulate Matter] which results in increased expression of PGAM2 mRNA (PMID 32780721)
- [Air Pollutants results in increased abundance of [Ozone co-treated with Soot]] which results in decreased expression of PGAP6 mRNA (PMID 34911549)
- [Air Pollutants results in increased abundance of [Ozone co-treated with Soot]] which results in increased expression of PGBD5 mRNA (PMID 34911549)
- [Air Pollutants results in increased abundance of Particulate Matter] which results in increased expression of PGBD5 mRNA (PMID 32579111)
- [Air Pollutants results in increased abundance of [Ozone co-treated with Soot]] which results in increased expression of PGC mRNA (PMID 34911549)
- [Air Pollutants results in increased abundance of Ozone] which results in increased expression of PGC mRNA (PMID 34911549)
- [Air Pollutants results in increased abundance of [Ozone co-treated with Soot]] which results in increased expression of PGF mRNA (PMID 34911549)
- [Air Pollutants results in increased abundance of [Ozone co-treated with Soot]] which results in increased expression of PGK1 mRNA (PMID 34911549)
- [Air Pollutants results in increased abundance of [Ozone co-treated with Soot]] which results in increased expression of PGLYRP1 mRNA (PMID 34911549)
- [Air Pollutants results in increased abundance of Soot] which results in increased expression of PGLYRP1 mRNA (PMID 34911549)
- [Air Pollutants results in increased abundance of Ozone] which results in increased expression of PGM1 mRNA (PMID 34911549)
- [Air Pollutants results in increased abundance of Particulate Matter] which results in decreased expression of PGM2 mRNA (PMID 29883952)
- [Air Pollutants results in increased abundance of [Ozone co-treated with Soot]] which results in increased expression of PGM3 mRNA (PMID 34911549)
- [Air Pollutants results in increased abundance of Ozone] which results in increased expression of PGM3 mRNA (PMID 34911549)
- [Air Pollutants results in increased abundance of [Ozone co-treated with Soot]] which results in decreased expression of PGM5 mRNA (PMID 34911549)
- [Air Pollutants results in increased abundance of Ozone] which results in decreased expression of PGM5 mRNA (PMID 27106289)
- [Air Pollutants results in increased abundance of [Ozone co-treated with Soot]] which results in decreased expression of PGR mRNA (PMID 34911549)
- [Air Pollutants results in increased abundance of Particulate Matter] which results in increased expression of PGS1 mRNA (PMID 32579111)
- [Air Pollutants results in increased abundance of Particulate Matter] which results in increased expression of PHACTR1 mRNA (PMID 32579111)
- [Air Pollutants results in increased abundance of Soot] which results in increased expression of PHACTR2 mRNA (PMID 34911549)
- [Air Pollutants results in increased abundance of Particulate Matter] which results in increased expression of PHC1 mRNA (PMID 32579111)
- [Air Pollutants results in increased abundance of [Ozone co-treated with Soot]] which results in decreased expression of PHF1 mRNA (PMID 34911549)
- [Air Pollutants results in increased abundance of [Ozone co-treated with Soot]] which results in decreased expression of PHF11B mRNA (PMID 34911549)
- [Air Pollutants results in increased abundance of Ozone] which results in decreased expression of PHF11B mRNA (PMID 34911549)
- [Air Pollutants results in increased abundance of [Ozone co-treated with Soot]] which results in increased expression of PHF19 mRNA (PMID 34911549)
- [Air Pollutants results in increased abundance of Ozone] which results in increased expression of PHF19 mRNA (PMID 34911549)
- [Air Pollutants results in increased abundance of Particulate Matter] which results in increased expression of PHF2 mRNA (PMID 32579111)
